ankyrin repeat and SOCS box protein 6
KEGG ortholog K10328
Symbol: ASB6

## Functional classification
KEGG Orthology (KO) > Brite Hierarchies > Protein families: genetic information processing > Ubiquitin system
Ubiquitin system > Ubiquitin ligases (E3) > Multi subunit type E3 > Cul5 complex > Target recognizing subunit

## Genes in model organisms
Homo sapiens (human): ASB6
Mus musculus (house mouse): Asb6
Rattus norvegicus (rat): Asb6
Danio rerio (zebrafish): asb6

## References
Kohroki J et al. ASB proteins interact with Cullin5 and Rbx2 to form E3 ubiquitin ligase complexes. FEBS Lett 579:6796-802 (2005) doi:10.1016/j.febslet.2005.11.016
